Pathway figure: Melatonin in mitochondria of NLRP3−/− mice during cardiac aging
Paper: Melatonin/Nrf2/NLRP3 Connection in Mouse Heart Mitochondria during Aging. Marisol Fernández-Ortiz, et al. Antioxidants (Basel). 2020 Dec;9(12):1187. PMC7760557, F10
Candidate Homo sapiens genes, from OCR of the figure and alias matching: NLRP3, MICE, MFN2, AMT, HMOX1, KEAP1, FADD

Caption: Proposed mechanism of melatonin in mitochondria of NLRP3−/− mice during cardiac aging. Lack of NLRP3 inflammasome reduced mitochondria dysfunction. (A) Mitochondrial dynamics: the absence of NLRP3 prevented the decline in fusion (Mfn2 and Opa1) and fission proteins (Opa1) with aging. Melatonin treatment had no effect on these mice. (B) Autophagy (mitophagy): autophagic capacity was restored by NLRP3 deficiency. Melatonin therapy had minimal impact on autophagic capacity. (C) Intrinsic and (D) extrinsic apoptosis: loss of NLRP3 had an anti-apoptotic effect in Bax/Blc2 ratio, but not in p53 or caspase 9. The ablation of this inflammasome could trigger extrinsic apoptosis mediated by TNFα binding to death receptor. Melatonin supplementation had an anti-apoptotic effect in p53 and caspase 9. (E) Nrf2-dependent antioxidant response: lack of NLRP3 did not recover the decrease of this antioxidant pathway with aging. Only Nqo1 were not diminished in mutant mice. Melatonin improved this antioxidant pathway. No changes in Keap1 were reported. Red-purple arrow: impact of aging. Green-blue arrow: effect of melatonin treatment.
